Text mining of the figure suggests these Homo sapiens genes: CD14, TLR4, TLR2, NLRP3, C3, C3AR1, TXNIP, CASP1, C5, IL18, IL16

Caption: Potential pathway leading to phagocytosis of senescent AD-MSCs. Molecular analysis showed that during a long-term culture of AD-MSCs activation of genes involved in immune response was observed, which in consequence leads to phagocytosis of senescent cells. Overexpressed genes are marked in red.AD-MSC: adipose-derived mesenchymal stromal/stem cell.
Paper: Molecular Aspects of Adipose-Derived Stromal Cell Senescence in a Long-Term Culture: A Potential Role of Inflammatory Pathways. Marta Pokrywczynska, et al. Cell Transplant. 2020 Jan-Dec;29:0963689720917341. PMC7586277, F7
Pathway figure: Pathway leading to phagocytosis of senescent AD-MSCs
